furan-3-carbaldehyde + hydrogen cyanide = (2S)-2-(furan-3-yl)-2-hydroxyacetonitrile
Rhea reaction RHEA:77463

Left side:
- furan-3-carbaldehyde [3-furaldehyde]: CHEBI:87609; formula C5H4O2, charge 0; SMILES O=Cc1ccoc1
- hydrogen cyanide: CHEBI:18407; formula CHN, charge 0; SMILES C#N
Right side:
- (2S)-2-(furan-3-yl)-2-hydroxyacetonitrile: CHEBI:197362; formula C6H5NO2, charge 0; SMILES N#C[C@@H](O)c1ccoc1
Reaction SMILES (left to right): [H]C(=O)C1=COC=C1.C#N>>N#C[C@@H](O)C1=COC=C1
Status: approved, chemically balanced.
Gene Ontology function: GO:0052892 aromatic (S)-hydroxynitrile lyase activity
Comment: Published in: Förster S., Roos J., Effenberger F., Wajant H. and Sprauer A. The first recombinant hydroxynitrile lyase and its application in the synthesis of (S)-cyanohydrins. Angew. Chem. Int. Ed. Engl. 35:437-439 (1996) DOI=10.1002/anie.199604371
Specific form of: an aromatic (S)-hydroxynitrile = an aromatic aldehyde + hydrogen cyanide (RHEA:54660)

Enzymes curated in Swiss-Prot (1 proteins, 1 organisms):
- Manihot esculenta (Cassava) (Jatropha manihot): HNL, (S)-hydroxynitrile lyase (P52705; experimental)
